# CadR-PbrR regulon

Organism: Nitrobacter winogradskyi Nb-255
Source: RegPrecise 3
Regulator type: Transcription factor
Regulation mode: activator
Size: 1 genes in 1 operons
Method: comparative genomics reconstruction; positions are relative to the first gene's start codon

Regulated operons:
Operon cadA
  Site: ACCCTATAGTTACTACAGGGT at -59 (score 5.1)
  cadA (Nwi_3134): Lead, cadmium, zinc and mercury transporting ATPase (EC 3.6.3.3)

Biological process: Lead resistance; Cadmium resistance
Effector: Lead ion, (Pb2+); Cadmium, ion (Cd2+)
Regulator family: MerR
Regulator locus tag: Nwi_3133
Regulog: CadR-PbrR - Rhizobiales
